Reaction: ATP + 2 H2O + N-Methylhydantoin <-> ADP + Phosphate + N-Carbamoylsarcosine (SABIO-RK)